MNXR176082: RXN-11551.c

Reaction: O(2),1,7,9-tetramethylurate + a demethylated methyl acceptor = O(2),1,9-trimethylurate + Methylated-methyl-acceptors
Not balanced or not checked.

The same reaction in each source database:
- ModelSEED rxn21934 (RXN-11551.c): O(2),1,7,9-tetramethylurate + Demethylated-methyl-acceptors = O(2),1,9-trimethylurate + Methylated-methyl-acceptors
